Relations of Homo sapiens MIR4783 in Comparative Toxicogenomics Database, through Pathway Commons

MIR4783 is affected by sodium arsenite [PMID 34032870].